MNXR167877: reaction in the MetaNetX namespace

Reaction: (9Z)-octadecenoate (MNXM1364393) + H(+) (MNXM1) + 1-octadecanoyl-sn-glycero-3-phosphocholine (MNXM734086) = 1-octadecanoyl-2-(9Z-octadecenoyl)-sn-glycero-3-phosphocholine (MNXM32526) + H2O (WATER)
Mass and charge balanced.

The same reaction in each source database:
- Rhea 40819: 1-octadecanoyl-2-(9Z-octadecenoyl)-sn-glycero-3-phosphocholine + H2O = 1-octadecanoyl-sn-glycero-3-phosphocholine + (9Z)-octadecenoate + H(+)
